Curated lipid reactions of one Arabidopsis thaliana enzyme (SwissLipids):

- octanoate + ATP + CoA => octanoyl-CoA + diphosphate + AMP [RHEA:33632]
- 1 nonanoate + 1 CoA + 1 ATP => 1 nonanoyl-CoA + 1 diphosphate + 1 AMP [RHEA:54953]
- decanoate + ATP + CoA => decanoyl-CoA + diphosphate + AMP [RHEA:33628]
- dodecanoate + ATP + CoA => dodecanoyl-CoA + diphosphate + AMP [RHEA:33624]
- ATP + CoA + tetradecanoate => AMP + diphosphate + tetradecanoyl-CoA [RHEA:33620]
- CoA + ATP + hexadecanoate => hexadecanoyl-CoA + diphosphate + AMP [RHEA:30752]
- CoA + ATP + octadecanoate => AMP + octadecanoyl-CoA + diphosphate [RHEA:33616]
- ATP + (9Z)-octadecenoate + CoA => (9Z)-octadecenoyl-CoA + diphosphate + AMP [RHEA:33608]
- ATP + CoA + (9Z,12Z)-octadecadienoate => AMP + diphosphate + (9Z,12Z)-octadecadienoyl-CoA [RHEA:33652]
- (9Z,12Z,15Z)-octadecatrienoate + ATP + CoA => diphosphate + (9Z,12Z,15Z)-octadecatrienoyl-CoA + AMP [RHEA:44937]
- 1 (10Z,15Z)-12-oxophytodienoate + 1 CoA + 1 ATP => 1 AMP + 1 diphosphate + 1 (10Z,15Z)-12-oxophytodienoyl-CoA [RHEA:54897]

Together, these records describe 4CLL9 (4-coumarate--CoA ligase-like 9, Q84P23), Arabidopsis thaliana.